# Saxagliptin (USAN/INN)
KEGG drug D08996

[Properties]
* Formula: C18H25N3O2
* Exact mass: 315.1947
* Mol weight: 315.41

[Efficacy]
* Antidiabetic, Dipeptidyl peptidase-4 (DPP-4) inhibitor

[Targets]
* DPP4 (CD26)

[Pathways of the targets]
* Protein digestion and absorption (hsa04974)

[Metabolism]
* Enzyme: CYP3A4, CYP3A5

[Class]
* Antidiabetic agent
* DG02044  Hypoglycemic agent
* DG01601  DPP-4 inhibitor
* Metabolizing enzyme substrate
* DG01633  CYP3A/CYP3A4 substrate
* DG02913  CYP3A4 substrate
* DG02925  CYP3A5 substrate

[Classification]
* Anatomical Therapeutic Chemical (ATC) classification > A ALIMENTARY TRACT AND METABOLISM > A10 DRUGS USED IN DIABETES > A10B BLOOD GLUCOSE LOWERING DRUGS, EXCL. INSULINS > A10BH Dipeptidyl peptidase 4 (DPP-4) inhibitors > A10BH03 Saxagliptin
* Drug groups > Antidiabetic agent > DG02044  Hypoglycemic agent > DG01601  DPP-4 inhibitor > DG00119  Saxagliptin
* Drug groups > Metabolizing enzyme substrate > DG01633  CYP3A/CYP3A4 substrate > DG02913  CYP3A4 substrate > DG00119  Saxagliptin
* Drug groups > Metabolizing enzyme substrate > DG02925  CYP3A5 substrate > DG00119  Saxagliptin
* Target-based classification of drugs > Peptidases and inhibitors > Serine peptidases > Prolyl oligopeptidase family > DPP4 (CD26)
* Drug metabolizing enzymes and transporters [br08309.html] > Drug metabolizing enzymes

[Comment]
* Treatment of Type II diabetes mellitus and metabolic syndrome
* ATC code: A10BH03
* Chemical structure group: DG00119
* Product (DG00119): D09753<JP/US> D10262<US>
* Product (mixture): D10263<US>

[Cross-references]
* CAS: 361442-04-8
* PubChem: 96025679
* ChEBI: 71272
* LigandBox: D08996
